MRPS35: innate immunity interactions
Curated in InnateDB. Organism: Homo sapiens.

ZC3H3 interacts with MRPS35 (physical association). anti bait coimmunoprecipitation, epithelial cell, embryonic kidney cell line, PMID 26186194